Pdx1 (MGI:MGI:102851)
GO-CAM causal activity model. Organism: Mus musculus.

Annotated activities:
- Pdx1 has DNA-binding transcription factor activity [PMID 15486225]
- Pdx1 has RNA polymerase II cis-regulatory region sequence-specific DNA binding; input Krt19 [PMID 17056599]
- Pdx1 has RNA polymerase II cis-regulatory region sequence-specific DNA binding [PMID 12368292]
- Pdx1 has RNA polymerase II cis-regulatory region sequence-specific DNA binding; input Ins2 [PMID 12972592]
- Pdx1 has RNA polymerase II cis-regulatory region sequence-specific DNA binding; input Gip [PMID 15486225]
- Pdx1 has chromatin binding; input Slc2a2 [PMID 19651901]
- Pdx1 acts causally upstream of or within liver development [PMID 19619492]
- Pdx1 acts causally upstream of or within pancreas development (results in development of pancreas primordium) [PMID 8625829]
- Pdx1 acts causally upstream of or within positive regulation of transcription by RNA polymerase II (input Pdx1) [PMID 14701942]
- Pdx1 acts causally upstream of or within cell differentiation (occurs in stomach; results in acquisition of features of enteroendocrine cell) [PMID 16418487]
- Pdx1 acts causally upstream of or within negative regulation of endoplasmic reticulum stress-induced intrinsic apoptotic signaling pathway [PMID 20811152]
- Pdx1 acts causally upstream of or within exocrine pancreas development (results in development of dorsal pancreatic duct of pancreas body) [PMID 16126192]
- Pdx1 acts causally upstream of or within glucose homeostasis [PMID 18155690]
- Pdx1 acts causally upstream of or within regulation of transcription by RNA polymerase II [PMID 12972592]
- Pdx1 acts causally upstream of or within positive regulation of insulin secretion involved in cellular response to glucose stimulus [PMID 22253604]
- Pdx1 acts causally upstream of or within endocrine pancreas development (results in development of islets of Langerhans) [PMID 18155690]
- Pdx1 acts causally upstream of or within pancreas development (results in development of pancreas) [PMID 16418487]
- Pdx1 acts causally upstream of or within morphogenesis of embryonic epithelium [PMID 8625829]
- Pdx1 acts causally upstream of or within negative regulation of cell population proliferation [PMID 18155690]
- Pdx1 acts causally upstream of or within cell differentiation (occurs in islets of Langerhans; results in acquisition of features of type B pancreatic cell) [PMID 16418487]
- Pdx1 acts causally upstream of or within exocrine pancreas development (results in development of ventral pancreatic duct) [PMID 16126192]
- Pdx1 acts causally upstream of or within negative regulation of transcription by RNA polymerase II [PMID 17056599]
- Pdx1 acts causally upstream of or within positive regulation of transcription by RNA polymerase II (input Gip) [PMID 15486225]
- Pdx1 acts causally upstream of or within positive regulation of cell population proliferation [PMID 18155690]
- Pdx1 acts causally upstream of or within digestive tract development [PMID 19619492]
- Pdx1 acts causally upstream of or within regulation of cell population proliferation [PMID 12488434]
- Pdx1 acts causally upstream of or within glucose metabolic process [PMID 12904469]
- Pdx1 acts causally upstream of or within regulation of transcription by RNA polymerase II (input Pdx1) [PMID 14701942]
- Pdx1 acts causally upstream of or within negative regulation of type B pancreatic cell apoptotic process [PMID 20811152]
- Pdx1 acts causally upstream of or within cell differentiation (occurs in duodenum; results in acquisition of features of enteroendocrine cell) [PMID 16418487]
- Pdx1 acts causally upstream of or within positive regulation of DNA-templated transcription [PMID 12368292]
- Pdx1 acts causally upstream of or within exocrine pancreas development (results in development of dorsal pancreatic duct of pancreas tail) [PMID 16126192]
- Pdx1 has protein binding; input Meis1 [PMID 17056599]
- Pdx1 has protein binding; input Spop [PMID 15121856]
- Pdx1 has sequence-specific DNA binding; input Pdx1 [PMID 14701942]
Other statements:
- Pdx1 (located in intracellular anatomical structure (part of pancreas)) [PMID 15793245]
- Pdx1 (located in intracellular anatomical structure) [PMID 10868931]
- Pdx1 (located in nuclear speck) [PMID 15121856]
- Pdx1 (located in nucleus (part of epithelial cell; part of common bile duct)) [PMID 14702043]
- Pdx1 (located in nucleus (part of epithelial cell; part of pancreas primordium ventral bud)) [PMID 14702043]
- Pdx1 (located in nucleus (part of insulin secreting cell; part of islets of Langerhans)) [PMID 18155690]
- Pdx1 (located in nucleus (part of pancreas)) [PMID 15888377]
- Pdx1 (located in nucleus (part of type B pancreatic cell; part of pancreas)) [PMID 14702043]
- Pdx1 (located in nucleus) [PMID 12488434]